# INCB-38579
Type: synthetic organic

Targets:
1. H1 receptor [HRH1] (antagonist; pKi 5.0; human; PMID 26084539)
2. H2 receptor [HRH2] (antagonist; pKi 5.3; human; PMID 26084539)
3. H3 receptor [HRH3] (antagonist; pKi 6.4; human; PMID 26084539)
4. H4 receptor [HRH4] (antagonist, selective; pKi 8.3; human; PMID 26084539)